Organism: Homo sapiens

Regulation collected from pathway and interaction resources:
VEGFC (Vascular endothelial growth factor C) acts on [this gene product] [CellTalkDB, EMBRACE, Fantom5, STRING, iTALK; PMID 32196115]
E2F4 (Transcription factor E2F4) regulates transcription of [this gene product] [HTRIdb; PMID 17531812]

Intercellular roles and location: adhesion, cell surface, matrix adhesion, plasma membrane, plasma membrane transmembrane, receptor, transmembrane, transmembrane predicted

Target: LYVE1
Identifier: Q9Y5Y7
Protein name: Lymphatic vessel endothelial hyaluronic acid receptor 1